Transcriptome analysis of chicken intraepithelial lymphocyte natural killer cells infected with very virulent infectious bursal disease virus
Transcriptome analysis of chicken intraepithelial lymphocyte natural killer cells infected with very virulent infectious bursal disease virus. Sook Yee Boo, et al. Sci Rep. 2020;10:18348. PMC7591896, F1a

KEGG pathway enrichment analysis of the host response towards vvIBDV infection. These KEGG pathways were generated using DE genes from IEL-NK cells obtained from RNA-Seq. (a) Cytokine-cytokine receptor interaction pathway. (b) Toll-like receptor signalling pathway. (c) Apoptosis pathway. The down-regulated DE genes are highlighted in blue and up-regulated DE genes are highlighted in red. Pathways were adopted from KEGG pathway database. The green and white coloured boxes are default colours generated by the software, depicting genes that were not the DE on RNA-Seq, and unidentified genes in the organism-specific pathway, respectively.

Candidate Homo sapiens genes, from OCR of the figure and alias matching: TNF, IFNA1, IFNA2, IFNA4, IFNA5, IFNA7, IFNA8, IFNA17, IFNA6, IFNA10, IFNA13, IFNA14, IFNA16, IFNA21, ATM, LRRC15, LIFR, EDA, TNFRSF9, OSM, INHBA, PAK5, PAK1, PAK2, PAK3, PAK4, PAK6, BMF, TNFSF12, NODAL, RIT2, CHRDL1, PRL, CD4, RELT
